Pathway figure: The role of Hsl7p during filamentous growth
Paper: Hsl7p, a negative regulator of Ste20p protein kinase in the Saccharomyces cerevisiae filamentous growth-signaling pathway. Atsushi Fujita, et al. Proc Natl Acad Sci U S A. 1999 Jul 20;96(15):8522-8527. PMC17549, F6
Possible Homo sapiens genes, matched automatically to the figure's text: MAP2K7, MAPK12, MAPK3, MAPK11, MAPK9, MAP2K5, MAP2K6, STK24, MAPK8, CDC42, PAK4, PAK5, MAP2K3, MAPK13, PAK6, MAPK10, MAP2K4, MAPK1, PAK3, MAPK14, PAK2, PAK1

Caption: Model for the role of Hsl7p during filamentous growth. Hsl7p binds to Ste20p to repress its activity. In response to nitrogen starvation, Ras2p activates Cdc42p and activated Cdc42p interferes with binding of Hsl7p to Ste20p. Two 14–3-3 proteins, Bmh1p and Bmh2p, which are essential for the pathway leading to pseudohyphal growth, also interact with the C terminus of Ste20p ().
